Biosynthesis of cofactors (part 2 of 2)

Organism: Bacillus subtilis 168
Source: SubtiWiki functional category

Genes and their functions (part 2 of 2):
- pabC (BSU_00760): biosynthesis of folate
   product: aminodeoxychorismate lyase
   EC: 4.1.3.38
   reaction: 4-amino-4-deoxychorismate => 4-aminobenzoate + pyruvate (according to UniProt)
   cofactors: PLP
   localization: cytoplasm (according to UniProt)
- sul (BSU_00770): biosynthesis of folate
   product: dihydropteroate synthase
   EC: 2.5.1.15
   reaction: (2-amino-4-hydroxy-7,8-dihydropteridin-6-yl)methyl diphosphate + 4-aminobenzoate => diphosphate + dihydropteroate (according to UniProt)
   localization: cytoplasm (according to UniProt)
   essential: yes
- chdC (BSU_37670): biosynthesis of heme
   product: coproheme decarboxylase
   EC: 1.11.1.-
   reaction: coproheme => protoheme + 2 CO2 + 4 H+ [PMID 25646457]
   cofactors: heme
   modification: phosphorylation on Ser-41 [PMID 17218307]
- ctaA (BSU_14870): heme biosynthesis
   product: heme A synthase
   EC: 1.3.-.-
   reaction: heme A synthesis from protoheme IX (heme B)
   cofactors: heme B
   localization: cell membrane (according to Swiss-Prot)
- ctaB (BSU_14880): heme biosynthesis
   product: heme O synthase (major enzyme)
   EC: 2.5.1.-
   reaction: (2E,6E)-farnesyl diphosphate + H2O + heme b => diphosphate + Fe(II)-heme o (according to UniProt)
   localization: cell membrane (according to Swiss-Prot)
- ctaO (BSU_12080): heme biosynthesis
   product: heme O synthase (minor enzyme)
   reaction: (2E,6E)-farnesyl diphosphate + H2O + heme b => diphosphate + Fe(II)-heme o (according to UniProt)
   localization: cell membrane (according to Swiss-Prot)
- gsaB (BSU_08710): biosynthesis of heme, modification of efp
   product: glutamate-1-semialdehyde aminotransferase
   EC: 5.4.3.8
   reaction: (S)-4-amino-5-oxopentanoate => 5-aminolevulinate (according to UniProt)
   cofactors: pyridoxal phosphate (attached to Lys-267) (according to UniProt)
   modification: pyridoxal phosphate attached to Lys-267 (according to UniProt)
   localization: cytoplasm (according to Swiss-Prot)
- hemA (BSU_28170): porphyrin biosynthesis
   product: glutamyl-tRNA reductase
   EC: 1.2.1.70
   reaction: (S)-4-amino-5-oxopentanoate + NADP+ + tRNAGlu => H+ + L-glutamyl-tRNAGlu + NADPH (according to UniProt)
- hemB (BSU_28130): heme biosynthesis
   product: porphobilinogen synthase
   EC: 4.2.1.24
   reaction: 2 5-aminolevulinate => porphobilinogen + 2 H2O (according to UniProt)
   cofactors: zinc
   modification: phosphorylated on Arg-217 [PMID 22517742]
   localization: cytoplasm (according to Swiss-Prot)
- hemC (BSU_28150): heme biosynthesis
   product: hydroxymethylbilane synthase
   EC: 2.5.1.61
   reaction: H2O + 4 porphobilinogen => hydroxymethylbilane + 4 NH4+ (according to UniProt)
- hemD (BSU_28140): heme biosynthesis
   product: uroporphyrinogen-III synthase
   EC: 4.2.1.75
   reaction: hydroxymethylbilane => H2O + uroporphyrinogen III (according to UniProt)
- hemE (BSU_10120): heme biosynthesis
   product: uroporphyrinogen decarboxylase (uroporphyrinogen III)
   EC: 4.1.1.37
   reaction: 4 H+ + uroporphyrinogen III => 4 CO2 + coproporphyrinogen III (according to UniProt)
   localization: cytoplasm (according to Swiss-Prot)
- hemH (BSU_10130): biosynthesis of heme
   product: coproporphyrin ferrochelatase
   EC: 4.99.1.1
   reaction: coproporphyrin => coproheme [PMID 25646457]; 2 H+ + heme b => Fe2+ + protoporphyrin IX (according to UniProt)
   localization: cytoplasm (according to Swiss-Prot)
- hemL (BSU_28120): heme biosynthesis
   product: glutamate-1-semialdehyde aminotransferase
   EC: 5.4.3.8
   reaction: (S)-4-amino-5-oxopentanoate => 5-aminolevulinate (according to UniProt)
   cofactors: PLP (according to UniProt)
- hemN (BSU_25500): heme biosynthesis
   product: anaerobic coproporphyrinogen III oxidase
   cofactors: Fe-S cluster [PMID 29292548]; SAM (according to UniProt)
- hemX (BSU_28160): heme biosynthesis
   product: regulatory protein, protease?
- hemY (BSU_10140): biosynthesis of heme
   product: coproporphyrinogen oxidase
   EC: 1.3.3.4
   reaction: coproporphyrinogen => coproporphyrin [PMID 25646457]; 3 O2 + protoporphyrinogen IX => 3 H2O2 + protoporphyrin IX (according to UniProt)
   cofactors: FAD [PMID 37102418]
   localization: cell membrane (peripheral) [PMID 7928957]
- hemZ (BSU_09840): heme biosynthesis
   product: coproporphyrinogen III oxidase
   cofactors: Fe-S cluster [PMID 29292548]
- sirB (BSU_15620): siroheme biosynthesis, sulfite reduction
   product: sirohydrochlorin ferrochelatase
   reaction: insertion of Fe2+ into the substrate sirohydrochlorin (SHC) in siroheme biosynthesis [PMID 30778451]; 2 H+ + siroheme => Fe2+ + sirohydrochlorin (according to UniProt)
- ylnD (BSU_15610): siroheme biosynthesis , sulfite reduction
   product: probable uroporphyrin-III C-methyltransferase
   EC: 2.1.1.107
   reaction: 2 S-adenosyl-L-methionine + uroporphyrinogen III => H+ + precorrin-2 + 2 S-adenosyl-L-homocysteine (according to UniProt)
- ylnF (BSU_15630): siroheme biosynthesis , sulfite reduction
   product: probably precorrin-2 dehydrogenase
   reaction: NAD+ + precorrin-2 => 2 H+ + NADH + sirohydrochlorin (according to UniProt)
- ytpQ (BSU_29830): biosynthesis of heme b under anaerobic conditions
   product: putative alternative coproporphyrinogen III oxidase
   reaction: coproporphyrinogen III => coproporphyrin III [PMID 38544863]
- gcvH (BSU_32800): glycine utilization
   product: glycine cleavage system protein H
   reaction: degradation of glycine. gcvH shuttles the methylamine group of glycine from gcvPB to gcvT (according to UniProt); assembly of lipoate, and transfer of the cofactor to pdhC, odhB, acoC, and bkdB
   cofactors: lipoic acid (on Lys-63), lipoylated by lipM [PMID 20882995], can probably be removed by srtN [PMID 28900027]
- lipA (BSU_32330): synthesis of lipoic acid
   product: lipoyl synthase,trigger enzyme
   EC: 2.8.1.8
   reaction: [[Fe-S] cluster scaffold protein carrying a second [4Fe-4S]2+ cluster] + 4 H+ + N6-octanoyl-L-lysyl-[protein] + 2 oxidized [2Fe-2S]-[ferredoxin] + 2 S-adenosyl-L-methionine => (R)-N6-dihydrolipoyl-L-lysyl-[protein] + 2 5'-deoxyadenosine + [[Fe-S] cluster scaffold protein] + 4 Fe3+ + 2 hydrogen sulfide + 2 L-methionine + 2 reduced [2Fe-2S]-[ferredoxin] (according to UniProt); required for comEA transcription  [PMID 19028902]
   cofactors: Fe-S cluster [PMID 29292548]
- lipL (BSU_37640): lipoic acid metabolism
   product: protein N-octanoyltransferase
   EC: 2.3.1.204
   reaction: transfers lipoic acid from lipoyl-gcvH to bkdB, odhB, and pdhC, and from lipoyl-odhB to bkdB and pdhC [PMID 31066113]; [glycine-cleavage complex H protein]-N6-octanoyl-L-lysine + [lipoyl-carrier protein]-L-lysine => [glycine-cleavage complex H protein]-L-lysine + [lipoyl-carrier protein]-N6-octanoyl-L-lysine (according to UniProt)
- lipM (BSU_24530): biosynthesis of lipoic acid
   product: octanoyltransferase
   EC: 2.3.1.181
   reaction: transfers the octanoyl moiety from octanoyl-acyl carrier protein to the lipoyl domains of the 2-oxoacid dehydrogenases via a thioester-linked octanoyl-LipM intermediate [PMID 20882995]; L-lysyl-[protein] + octanoyl-[ACP] => H+ + holo-[ACP] + N6-octanoyl-L-lysyl-[protein] (according to UniProt)
   localization: cytoplasm (according to Swiss-Prot)
- lplJ (BSU_10250): scavenging of lipoic acid
   product: Lipoate:protein ligase
   reaction: attaches exogenous lipoic acid to  the  apoproteins  by  a  two-step ATP dependent reaction:; a) the activation of lipoic acid to lipoyl-AMP [PMID 27074917]; b) the transfer of this activated lipoyl species to E2 subunit of 2-oxoglutarate dehydrogenase (odhB) and  gcvH,  with  the concomitant liberation of AMP [PMID 31066113, 27074917]; (R)-lipoate + [lipoyl-carrier protein]-L-lysine + ATP => [lipoyl-carrier protein]-(R)-N6-lipoyl-L-lysine + AMP + diphosphate + H+ (according to UniProt)
- hepS (BSU_22760): menaquinone biosynthesis
   product: heptaprenyl diphosphate synthase component I (together with hepT)
   EC: 2.5.1.30
   reaction: (2E,6E)-farnesyl diphosphate + 4 isopentenyl diphosphate => all-trans-heptaprenyl diphosphate + 4 diphosphate (according to UniProt)
- hepT (BSU_22740): menaquinone biosynthesis
   product: heptaprenyl diphosphate synthase component II (together with hepS)
   EC: 2.5.1.30
   reaction: (2E,6E)-farnesyl diphosphate + 4 isopentenyl diphosphate => all-trans-heptaprenyl diphosphate + 4 diphosphate (according to UniProt)
   localization: cytoplasm (according to Swiss-Prot)
- menA (BSU_38490): biosynthesis of menaquinone
   product: probable 1,4-dihydroxy-2-naphthoate octaprenyltransferase
   EC: 2.5.1.74
   reaction: 1,4-dihydroxy-2-naphthoate + all-trans-polyprenyl diphosphate + H+ => 2-demethylmenaquinol + CO2 + diphosphate (according to UniProt)
   localization: cell membrane (according to UniProt)
   essential: yes
- menB (BSU_30800): biosynthesis of menaquinone
   product: naphthoate synthase
   EC: 4.1.3.36
   reaction: 2-succinylbenzoyl-CoA + H+ => 1,4-dihydroxy-2-naphthoyl-CoA + H2O (according to UniProt)
   modification: phosphorylated on Arg-78 and Arg-269 [PMID 31221751, 22517742]
   essential: yes
- menC (BSU_30780): biosynthesis of menaquinone
   product: O-succinylbenzoate synthase
   EC: 4.2.1.113
   reaction: (1R,6R)-6-hydroxy-2-succinyl-cyclohexa-2,4-diene-1-carboxylate => 2-succinylbenzoate + H2O (according to UniProt)
   essential: yes
- menD (BSU_30820): biosynthesis of menaquinone
   product: 2-succinyl-6-hydroxy-2,4-cyclohexadiene-1-carboxylate synthase / 2-oxoglutarate decarboxylase
   EC: 2.2.1.9
   reaction: 2-oxoglutarate + H+ + isochorismate => 5-enolpyruvoyl-6-hydroxy-2-succinyl-cyclohex-3-ene-1-carboxylate + CO2 (according to UniProt)
   cofactors: thiamine pyrophosphate, divalent metal ion such as Mn(2+)) [PMID 20600129]
   essential: yes
- menE (BSU_30790): biosynthesis of menaquinone
   product: o-succinylbenzoate-CoA ligase
   EC: 6.2.1.26
   reaction: ATP + 2-succinylbenzoate + CoA => AMP + diphosphate + 2-succinylbenzoyl-CoA [PMID 39422507]
   modification: menE is acetylated on Lys-471 by acuA, acetylation results in inactivation of menE [PMID 39422507]; deacetylation is catalyzed by srtN [PMID 39422507]
   essential: yes
- menF (BSU_30830): biosynthesis of menaquinone
   product: menaquinone-specific isochorismate synthase
   EC: 5.4.4.2
   reaction: chorismate => isochorismate (according to UniProt)
- menH (BSU_22750): biosynthesis of menaquinone
   product: menaquinone biosynthesis methyltransferase
   EC: 2.1.1.163
   reaction: 2-demethylmenaquinol + S-adenosyl-L-methionine => menaquinol + H+ + S-adenosyl-L-homocysteine (according to UniProt)
- ytxM (BSU_30810): ubiquinone and menaquinone biosynthesis
   EC: 4.2.99.20
   reaction: 5-enolpyruvoyl-6-hydroxy-2-succinyl-cyclohex-3-ene-1-carboxylate => (1R,6R)-6-hydroxy-2-succinyl-cyclohexa-2,4-diene-1-carboxylate + pyruvate (according to UniProt)
- moaA (BSU_36700): nitrate respiration
   reaction: involved in the first step of molybdenum cofactor biosynthesis (together with ydiG); AH2 + GTP + S-adenosyl-L-methionine => (8S)-3',8-cyclo-7,8-dihydroguanosine 5'-triphosphate + 5'-deoxyadenosine + A + H+ + L-methionine (according to UniProt)
   cofactors: Fe-S cluster [PMID 29292548]; S-adenosyl methionine (according to UniProt)
- moaB (BSU_29460): nitrate respiration
- moaD (BSU_14310): nitrate respiration
   product: molybdopterin synthase (small subunit)
- moaE (BSU_14300): nitrate respiration
   product: molybdopterin synthase (large subunit)
   reaction: catalyses the transfer of sulfide from moaD thiocarboxylate; 2 [molybdopterin-synthase sulfur-carrier protein]-C-terminal Gly-NH-CH2-C(O)SH + cyclic pyranopterin phosphate + H2O => 2 [molybdopterin-synthase sulfur-carrier protein]-C-terminal Gly-Gly + 4 H+ + molybdopterin (according to UniProt)
- mobA (BSU_14260): nitrate respiration
   product: molybdenum cofactor synthesis protein
   reaction: GTP + H+ + Mo-molybdopterin => diphosphate + Mo-molybdopterin guanine dinucleotide (according to UniProt)
   localization: cytoplasm (according to Swiss-Prot)
- mobB (BSU_14290): nitrate respiration
   product: molybdenum cofactor synthesis protein
- moeA (BSU_14280): nitrate respiration
   product: molybdopterin molybdenumtransferase
   EC: 2.10.1.1
   reaction: adenylyl-molybdopterin + H+ + molybdate => AMP + H2O + Mo-molybdopterin (according to UniProt)
- moeB (BSU_14270): nitrate respiration
   reaction: [molybdopterin-synthase sulfur-carrier protein]-C-terminal Gly-Gly + ATP + H+ => [molybdopterin-synthase sulfur-carrier protein]-C-terminal Gly-Gly-AMP + diphosphate (according to UniProt)
- ydiG (BSU_05960): unknown
   product: molybdenum cofactor biosynthesis protein
   reaction: involved in the first step of molybdenum cofactor biosynthesis (together with moaA); (8S)-3',8-cyclo-7,8-dihydroguanosine 5'-triphosphate => cyclic pyranopterin phosphate + diphosphate (according to UniProt)
- nadA (BSU_27850): NAD biosynthesis
   product: quinolinate synthetase
   EC: 2.5.1.72
   reaction: ATP + L-threonyl-[protein] => ADP + H+ + O-phospho-L-threonyl-[protein] (according to UniProt)
   cofactors: Fe-S cluster [PMID 18959769]
- nadB (BSU_27870): NAD biosynthesis
   product: L-aspartate oxidase
   EC: 1.4.3.16
   reaction: L-aspartate + O2 => H2O2 + iminosuccinate (according to UniProt)
   cofactors: FAD (according to UniProt)
   modification: phosphorylated on Arg-104 [PMID 22517742]
- nadC (BSU_27860): NAD biosynthesis
   product: nicotinate-nucleotide diphosphorylase (carboxylating)
   EC: 2.4.2.19
   reaction: CO2 + diphosphate + nicotinate β-D-ribonucleotide => 5-phospho-α-D-ribose 1-diphosphate + 2 H+ + quinolinate (according to UniProt)
   localization: cytoplasm (according to Swiss-Prot)
- nadD (BSU_25640): NAD biosynthesis
   product: nicotinamide-nucleotide adenylyltransferase
   EC: 2.7.7.18
   reaction: ATP + H+ + nicotinate β-D-ribonucleotide => deamido-NAD+ + diphosphate (according to UniProt)
   essential: yes
- nadE (BSU_03130): NAD biosynthesis
   product: NH3-dependent NAD+ synthetase
   EC: 6.3.1.5
   reaction: ATP + deamido-NAD+ + NH4+ => AMP + diphosphate + H+ + NAD+ (according to UniProt)
   essential: yes
- nadF (BSU_11610): generation of NADP from NAD
   product: inorganic polyphosphate/ATP-NAD kinase
   EC: 2.7.1.23
   reaction: ATP + NAD+ => ADP + H+ + NADP+ (according to UniProt)
   effectors: allosterically activated by quinolinic acid
   localization: cytoplasm (according to Swiss-Prot)
   essential: yes
- nadR (BSU_27890): regulation of NAD biosynthesis
   product: transcriptional repressor
- niaP (BSU_02950): uptake of niacin
   product: nicotinate transporter
   localization: cell membrane [PMID 18763711]
- nifS (BSU_27880): maturation of the [4Fe4S] cluster of nadA
   product: cysteine desulfurase
   EC: 2.8.1.7
   reaction: [sulfur carrier]-H + L-cysteine => [sulfur carrier]-SH + L-alanine (according to UniProt)
   cofactors: pyridoxalphosphate [PMID 25447671]
   effectors: apo-nadA enhances the turnover rate of nifS [PMID 41066930]
   localization: cytoplasm (according to Swiss-Prot)
- pncA (BSU_31760): NAD salvage
   product: nicotinamidase
   reaction: deamination of nicotinamide to nicotinic acid [PMID 30107912]
- pncB (BSU_31750): NAD salvage and biosynthesis
   product: nicotinamide phosphoribosyltransferase
   EC: 2.4.2.11
   reaction: 5-phospho-α-D-ribose 1-diphosphate + ATP + H2O + nicotinamide => nicotinamide mononucleotide + ADP + diphosphate + phosphate paper; 5-phospho-α-D-ribose 1-diphosphate + ATP + H2O + nicotinate => ADP + diphosphate + nicotinate β-D-ribonucleotide + phosphate (according to UniProt)
   essential: yes
- ytdI (BSU_29540): generation of NADP from NAD
   product: inorganic polyphosphate/ATP-NAD kinase
   EC: 2.7.1.23
   reaction: ATP + NAD+ => ADP + H+ + NADP+ (according to UniProt)
   localization: cytoplasm (according to Swiss-Prot)
- pdxK (BSU_38020): biosynthesis of pyridoxal phosphate
   product: pyridoxine, pyridoxal, and pyridoxamine kinase
   EC: 2.7.4.7
   reaction: ATP + pyridoxal => ADP + H+ + pyridoxal 5'-phosphate (according to UniProt)
- pdxS (BSU_00110): pyridoxal-5-phosphate biosynthesis
   product: pyridoxal-5-phosphate synthase (synthase domain)
   EC: 4.3.3.6
   reaction: Catalyzes the formation of pyridoxal 5'-phosphate from ribose 5-phosphate (RBP), glyceraldehyde 3-phosphate (G3P) and ammonia. The ammonia is provided by the pdxT subunit. (according to UniProt); aldehydo-D-ribose 5-phosphate + D-glyceraldehyde 3-phosphate + L-glutamine => H+ + 3 H2O + L-glutamate + phosphate + pyridoxal 5'-phosphate (according to UniProt)
   modification: phosphorylated on Arg-8 [PMID 22517742]; phosphorylated on STY [PMID 16493705], [PMID 17726680]
- pdxT (BSU_00120): pyridoxal-5-phosphate biosynthesis
   product: pyridoxal-5-phosphate synthase (glutaminase domain)
   EC: 4.3.3.6
   reaction: Catalyzes the hydrolysis of glutamine to glutamate and ammonia as part of the biosynthesis of pyridoxal 5'-phosphate. The resulting ammonia molecule is channeled to the active site of pdxS. (according to UniProt); aldehydo-D-ribose 5-phosphate + D-glyceraldehyde 3-phosphate + L-glutamine => H+ + 3 H2O + L-glutamate + phosphate + pyridoxal 5'-phosphate (according to UniProt)
   localization: cytosol (according to UniProt)
- yvqK (BSU_33150): unknown
   product: ATP:cob(I)alamin adenosyltransferase
   EC: 2.5.1.17
   reaction: 2 ATP + 2 cob(II)yrinate a,c diamide + reduced [electron-transfer flavoprotein] => 2 adenosylcob(III)yrinate a,c-diamide + 3 H+ + oxidized [electron-transfer flavoprotein] + 2 triphosphate (according to UniProt); 2 ATP + 2 cob(II)alamin + reduced [electron-transfer flavoprotein] => 2 adenosylcob(III)alamin + 3 H+ + oxidized [electron-transfer flavoprotein] + 2 triphosphate (according to UniProt)
- yvrA (BSU_33160): uptake of cobalamin
   product: ABC transporter (ATP binding domain)
- yvrB (BSU_33170): uptake of cobalamin
   product: ABC transporter (membrane domain)
   localization: cell membrane (according to UniProt)
- yvrC (BSU_33180): uptake of cobalamin
   product: ABC transporter (binding protein)
   localization: cell membrane (according to UniProt)
